AKT1 (Homo sapiens): relations recorded in NCI Pathway Interaction Database
The pairs below are inferred automatically from reactions and complexes. Any citations are for those, not for the pair itself.

AKT1 has its phosphorylation controlled by ERBB3 [PMID 8524413, 8617294, 8978681, 9065430, 9108028, 9109420 and 12 more]; PRKDC [PMID 8978681, 9228007, 9445477, 9690513, 9722592, 10377409 and 1352 more].
AKT1 has its state changed by ERBB3 [PMID 1374684, 1381348, 2466336, 2833705, 7543144, 7624799 and 134 more].
AKT1 has its transport controlled by ERBB3 [PMID 8524413, 8617294, 8978681, 9065430, 9108028, 9109420 and 12 more].